Perspectives, past, present and future: the proline cycle/proline-collagen regulatory axis
Perspectives, past, present and future: the proline cycle/proline-collagen regulatory axis. James M. Phang. Amino Acids. 2021;53(12):1967-1975. PMC8651602, F1

Experimental evidence supporting the “proline-P5C Cycle” (Hagedorn and Phang ). Using preparations of isolated rat liver mitochondria and dialyzed supernatants of sonicated human erythrocytes, we incubated [1-3H] glucose and monitored the production of [3H]-proline. Unlabeled proline, NADP+, ATP and rotenone were included. If the amount of triated proline produced in the complete incubation system is defined as 1.000, the following were obtained when a specific reactant was omitted. Minus rotenone, 0 0.055; minus proline, 0.009; minus NADP+, 0.003; minus mitochondria, 0.011; minus erythrocyte extract, 0.003. Tracing the tritium from [1-3H]-glucose, it is transferred to NADP+ to P5C produced from unlabeled proline to yield tritiated proline. No tritiated proline is formed ini the absence of NADP+ or unlabeled proline. In another study added P5C markedly increased the activity of the oxidative pentose phosphate pathway as well as the levels of R-5-P and PRPP. (Yeh et al. ) In a separate publication, we showed that in red cells with G6PD deficiency, the P5C-mediated increases in R-5-P and PRPP were mitigated. (Yeh et al. ) PRPP is used in the salvage pathways for both purine and pyridine nucleotides

Candidate Homo sapiens genes, from OCR of the figure and alias matching: PYCR1, BPIFA4P, STAC3, DECR1, ATP8A2, WDTC1, G6PD, UBL4A, PGD
